Pathway: coenzyme A biosynthesis
Organism: Salmonella gallinarum (strain 287/91 / NCTC 13346)

Class: Cofactor biosynthesis

Sub-pathway: CoA from (R)-pantothenate
Step 1 of 5: Pantothenate kinase, gene coaA (SG3462), UniProt B5RFK9, EC 2.7.1.33
  (R)-pantothenate + ATP = (R)-4'-phosphopantothenate + ADP + H(+) [RHEA:16373]
  Location: Cytoplasm
  Evidence for the pathway: by sequence model
Step 4 of 5: Phosphopantetheine adenylyltransferase, gene coaD (SG3706), UniProt B5RGF3, EC 2.7.7.3
  (R)-4'-phosphopantetheine + ATP + H(+) = 3'-dephospho-CoA + diphosphate [RHEA:19801]
  Cofactors: Mg(2+)
  Location: Cytoplasm
  Evidence for the pathway: by sequence model
